Regulator: NFKB (part 4 of 7)
Species: Homo sapiens
Database: CollecTRI2
Regulator class: DNA-binding transcription factor
Content: signed links from curated resources and from text mining of abstracts (ExTRI2); counts in brackets are statements of an increase or a decrease

Activated targets, continued:
- RAD51AP1 (RAD51 associated protein 1): ExTRI2; PMID 37962862
- FURIN (furin, paired basic amino acid cleaving enzyme): ExTRI2 (2 up, 0 down); PMID 20980434
- ANGPTL4: ExTRI2 (3 up, 0 down); PMID 30518876, 35224159, 23443317
- IGHE: ExTRI2 (10 up, 0 down); PMID 9317131, 10510379, 9712038, 15694375, 8977531, 21875545, 9973418, 10971477 and 2 more
- PSMB8: ExTRI2; PMID 27650182
- BIRC2: ExTRI2, TRRUST, SIGNOR, GEREDB, DoRothEA_A (60 up, 3 down); PMID 12010810, 15756023, 18566231, 12687011, 15050749, 16453001, 17673602, 20103608 and 92 more
- BLK: ExTRI2, TFactS (2 up, 0 down); PMID 19351960, 9660839, 24091983, 22696686
- INPP5F: ExTRI2; PMID 26908121
- POMC: ExTRI2 (15 up, 4 down); PMID 14711817, 18715881, 19923853, 23370526, 16921546, 27090011, 20097762, 18329177 and 2 more
- PARP1: ExTRI2 (10 up, 0 down); PMID 27791122, 20035051, 23652727, 30559256, 36414111, 35791892, 35049931, 22567084 and 3 more
- CCNB1 (cyclin B1): ExTRI2, TRRUST (14 up, 2 down); PMID 11861406, 19610058, 28341744, 17409430, 17604336, 21901145, 25573280, 15517870 and 10 more
- FGL2: ExTRI2 (3 up, 0 down); PMID 23432784, 26482204, 35749999
- TWIST1: ExTRI2, TRRUST, NTNU Curated (39 up, 1 down); PMID 22253230, 25368381, 28223364, 24011086, 31253871, 34352281, 17403902, 24220622 and 27 more
- BCL11B: ExTRI2; PMID 25613934
- TRADD: ExTRI2 (2 up, 1 down); PMID 25123132, 11551959, 33194960
- MIR487A (microRNA 487a): ExTRI2; PMID 27019625
- ATM: ExTRI2 (4 up, 1 down); PMID 19502793, 22096476, 25661319, 29678153, 21908405
- SDC2: ExTRI2 (4 up, 0 down); PMID 28031321, 31930596
- PER2: ExTRI2; PMID 34481895
- NRG1: ExTRI2 (4 up, 0 down); PMID 18082154, 27918433, 37520965
- ALPL: ExTRI2; PMID 27441657
- GCLC: ExTRI2, TRRUST (16 up, 5 down); PMID 11233143, 35298964, 16076490, 20159942, 13679058, 15485876, 28993271, 9626582 and 15 more
- IRAK2 (interleukin 1 receptor associated kinase 2): ExTRI2 (4 up, 2 down); PMID 20937840, 17039268, 31191251, 19723087, 22685674, 33194960
- MUC7: ExTRI2; PMID 16778149
- ANXA4: ExTRI2; PMID 33761465, 12960510
- HS3ST3B1: ExTRI2; PMID 26575945
- SLCO3A1: ExTRI2 (2 up, 0 down); PMID 24945726, 34971708
- AREG: ExTRI2, TFactS; PMID 22451941, 24196392
- STAT5B: ExTRI2; PMID 20682794
- IL21: ExTRI2, TRRUST, CytReg (4 up, 2 down); PMID 19617351, 20639489, 24166135
- CCND1: ExTRI2, HTRI, TRRUST, TFactS, NTNU Curated, DoRothEA_A (249 up, 29 down); PMID 18226221, 10464245, 11861406, 15756023, 15856023, 17407600, 18341653, 19263436 and 337 more
- IL22 (interleukin 22): ExTRI2 (8 up, 0 down); PMID 28842466, 29980608, 33178223, 35295139, 21055975, 33152913
- TLR3: ExTRI2, TRRUST (13 up, 5 down); PMID 20658750, 16423052, 21498625, 21745758, 21169414, 30341420, 23151948, 28198368 and 9 more
- WDR6 (WD repeat domain 6): ExTRI2; PMID 36947051
- LINC00665: ExTRI2 (5 up, 0 down); PMID 35993712, 32083756
- NAMPT: ExTRI2, TRRUST (11 up, 3 down); PMID 16701870, 21694775, 21664630, 24459190, 23670349, 22186408
- SOX4: ExTRI2; PMID 30158589
- GPHB5: ExTRI2 (3 up, 0 down); PMID 19095738
- KIRREL2: ExTRI2 (4 up, 0 down); PMID 19703278, 21980157
- DLL1: ExTRI2; PMID 35750470
- TNFRSF1B: ExTRI2 (10 up, 1 down); PMID 22228740, 20511707, 12586626, 21994466, 22833357, 19179628, 33298885, 18192488 and 5 more
- ENPP2: ExTRI2, NTNU Curated (2 up, 0 down); PMID 22880094, 38201482, 20356387, 15930494
- FOXM1: ExTRI2 (2 up, 1 down); PMID 32080887, 29472532, 36943641
- CTHRC1: ExTRI2; PMID 25263696
- CD14: ExTRI2 (9 up, 0 down); PMID 18180316, 34829669, 20092898, 23152895, 18703421, 11460313, 12482856, 25481858
- NFE2L2: ExTRI2 (16 up, 8 down); PMID 33461143, 28150717, 23077289, 20011043, 32745764, 30272289, 35186957, 34764818 and 18 more
- TNFSF14 (TNF superfamily member 14): ExTRI2, TRRUST; PMID 21243522, 28024466
- IL21R: ExTRI2 (3 up, 0 down); PMID 25941940, 26158860
- SHH: ExTRI2, NTNU Curated (31 up, 0 down); PMID 18772349, 16481354, 25495001, 22461522, 25990213, 29329593, 16849549, 35805202 and 7 more
- ID1 (inhibitor of DNA binding 1): ExTRI2 (5 up, 0 down); PMID 30090333, 37085918, 15064751, 29287202, 20682794
- MAP4K4: ExTRI2; PMID 22242189
- PPP3CA: ExTRI2 (4 up, 1 down); PMID 19950293, 22843790, 21711965, 30128877, 21055460, 15044484
- IRF2: ExTRI2; PMID 8106512, 16705740, 7507207
- BAALC: ExTRI2; PMID 24736457
- CLSTN2: ExTRI2; PMID 17341303
- CXCL2: ExTRI2, TRRUST, TFactS, CytReg, DoRothEA_A (48 up, 1 down); PMID 17363596, 15722553, 15132979, 28266569, 27076634, 18362169, 24634218, 15666090 and 34 more
- KCNIP3: ExTRI2 (2 up, 0 down); PMID 28952229
- CCL4L2: ExTRI2 (2 up, 0 down); PMID 19796012, 29806631
- HAS3: ExTRI2 (2 up, 0 down); PMID 28107185, 25843802
- RB1: ExTRI2 (2 up, 0 down); PMID 20111699, 27553713
- PECAM1: ExTRI2, TFactS (8 up, 3 down); PMID 18393821, 10640752, 16565384, 32724121, 21378024, 24522113, 11891271, 26667450 and 5 more
- AKR7A2: ExTRI2; PMID 30817976
- SERPINE2: ExTRI2; PMID 16697375
- MTHFR: ExTRI2; PMID 18065414, 16274753
- DNMT3A (DNA methyltransferase 3 alpha): ExTRI2; PMID 29320732
- SFRP2: ExTRI2; PMID 26751775, 27110300
- PRDX2: ExTRI2 (4 up, 0 down); PMID 21902453, 31536951
- CADM1: ExTRI2 (4 up, 0 down); PMID 30837480, 24722448
- HBEGF: ExTRI2, TRRUST (7 up, 0 down); PMID 22641673, 17001310, 34022175, 7713868
- HSP90AA1 (heat shock protein 90 alpha family class A member 1): ExTRI2 (5 up, 0 down); PMID 17724475, 10760591, 25547980, 25497868, 36343453
- EGFL7: ExTRI2; PMID 27650497, 36072982
- PRKD1: ExTRI2 (3 up, 0 down); PMID 26230914, 27649783
- RPS6KA4: ExTRI2 (2 up, 0 down); PMID 23599020
- F2RL3: ExTRI2; PMID 21164077
- MUC4: ExTRI2 (3 up, 0 down); PMID 36615255, 26010124
- HTT: ExTRI2; PMID 22399227, 25938884, 35965414
- STAT3: ExTRI2, TRRUST (20 up, 5 down); PMID 25040843, 28089769, 27128654, 31841993, 19728335, 23402362, 21467030, 20520770 and 18 more
- WNT7A: ExTRI2; PMID 22677559
- MYOG: ExTRI2 (2 up, 1 down); PMID 28885620, 21130124, 15893971
- MEFV: ExTRI2, TFactS; PMID 12147250
- BRCA1: ExTRI2, DoRothEA_A (2 up, 1 down); PMID 24040035, 19934314, 29852322
- IFNL1: ExTRI2, CytReg, NTNU Curated (26 up, 2 down); PMID 17785777, 19570999, 22058416, 36189352, 22013119, 23150165, 16014923, 25473098 and 8 more
- SLC52A3: ExTRI2; PMID 29428966
- SNHG16: ExTRI2; PMID 32436333
- MT2A: ExTRI2; PMID 19540330
- YBX1: ExTRI2 (4 up, 1 down); PMID 27922666, 31153975, 28672959
- ALCAM (activated leukocyte cell adhesion molecule): ExTRI2 (4 up, 1 down); PMID 21572107, 21508219, 27252538, 31883226, 27494849
- FCER2: ExTRI2, Pavlidis2021 (12 up, 1 down); PMID 17513763, 15469741, 16326421, 12872985, 9796920, 17140663, 9366415, 8977198 and 1 more
- FMN2: ExTRI2, NTNU Curated (2 up, 0 down); PMID 23839046, 23375502
- CD40LG: ExTRI2, HTRI, TRRUST, TFactS, DoRothEA_A (21 up, 0 down); PMID 11751888, 11160303, 11529914, 21243522, 12738634, 17567982, 16099873, 23999542 and 11 more
- BMI1 (BMI1 proto-oncogene, polycomb ring finger): ExTRI2 (8 up, 0 down); PMID 17148591, 26370441, 24572994, 29917185, 25749383, 30606669, 30286469
- NR0B2: ExTRI2, NTNU Curated (2 up, 1 down); PMID 19322021, 28204833, 19864602
- AHRR: ExTRI2, TFactS; PMID 11423533, 34884515
- TLR10: ExTRI2 (4 up, 0 down); PMID 21152300, 29428931, 35613551
- ELOVL7: ExTRI2; PMID 37251958
- TMEM63C: ExTRI2 (2 up, 0 down); PMID 32750436
- EDN1: ExTRI2, HTRI, TRRUST, NTNU Curated, DoRothEA_A (54 up, 4 down); PMID 18226221, 21334436, 10969841, 33245410, 27391329, 12670494, 12871749, 15855633 and 41 more
- SAA3P: ExTRI2, NTNU Curated (7 up, 0 down); PMID 14749357, 7959007
- TLR1: ExTRI2; PMID 25109895
- CDC42 (cell division cycle 42): ExTRI2; PMID 36250981
- PLCG1: ExTRI2; PMID 35367521
- TNFRSF11A: ExTRI2 (2 up, 0 down); PMID 21225243, 36462163
- AADAC: ExTRI2; PMID 30825385
- WNT5B: ExTRI2; PMID 17213286
- LZTS2: ExTRI2 (4 up, 1 down); PMID 18242184, 17950943, 20890637
- MAP3K14 (mitogen-activated protein kinase kinase kinase 14): ExTRI2 (11 up, 0 down); PMID 16223731, 17729113, 33867851, 25963989, 25622756, 16937494, 9928991, 15084608 and 10 more
- IL22RA1: ExTRI2; PMID 21286373
- PRAP1: ExTRI2 (19 up, 2 down); PMID 18478929, 28323005, 18397859, 21383699, 24340014, 19165610, 20052673, 29107105 and 11 more
- LGALS7: ExTRI2 (2 up, 0 down); PMID 23967302
- LBP: ExTRI2 (2 up, 0 down); PMID 23194012
- CKLF: ExTRI2 (2 up, 0 down); PMID 34385606
- CHGA: ExTRI2 (2 up, 1 down); PMID 37935328, 37246623
- IL9: ExTRI2, CytReg (29 up, 1 down); PMID 19387455, 11254693, 22427656, 11058167, 9497375, 28450306, 37196909, 10675275 and 10 more
- KDM6B: ExTRI2 (4 up, 0 down); PMID 29254296, 18650421, 28487543, 22252741, 38055393
- ADAMTS9: ExTRI2 (4 up, 1 down); PMID 25760020, 23175174
- TIMP2: ExTRI2 (4 up, 3 down); PMID 19788921, 30129054, 32806646, 25153068, 19187648, 37704831, 25250801, 26261502
- SERPINH1: ExTRI2; PMID 32645972
- ACSL1 (acyl-CoA synthetase long chain family member 1): ExTRI2 (3 up, 0 down); PMID 36054206, 28359761
- PKNOX1 (PBX/knotted 1 homeobox 1): ExTRI2 (2 up, 0 down); PMID 26453063
- ADH5: ExTRI2 (2 up, 0 down); PMID 24654711
- MS4A1: ExTRI2; PMID 26283682, 32482755
- RNF115: ExTRI2; PMID 28122985
- MIR15B: ExTRI2; PMID 26931521
- CDC25B: ExTRI2; PMID 17452529
- MAP3K5: ExTRI2; PMID 34071938
- IL18R1: ExTRI2; PMID 25475966
- MGMT: ExTRI2, TRRUST, GEREDB (21 up, 6 down); PMID 22675172, 17875738, 25460932, 26346978, 29705182, 26648123, 29480969, 30899372 and 15 more
- ITGA4: ExTRI2 (3 up, 0 down); PMID 20736369, 26034878, 28935990
- DEFB114: ExTRI2; PMID 34619281
- CXCL6: ExTRI2 (5 up, 0 down); PMID 30634975, 32416730, 16721367, 34049975, 22157716, 36624683, 20816834
- COMMD3: ExTRI2; PMID 36092163
- MMP9: ExTRI2, TRRUST, TFactS, GEREDB, NTNU Curated, DoRothEA_A (976 up, 75 down); PMID 10359016, 12193473, 14600595, 15536164, 16014933, 16687076, 17121934, 17174275 and 880 more
- MIR132 (microRNA 132): ExTRI2; PMID 30622031
- CASP14: ExTRI2; PMID 18424262
- HDGF (heparin binding growth factor): ExTRI2; PMID 21468425
- PPM1D: ExTRI2 (7 up, 2 down); PMID 29367109, 20007970, 27207279, 22037577, 22201816, 34930892
- STAB2: ExTRI2 (2 up, 0 down); PMID 23530033, 28486620
- NCS1: ExTRI2 (3 up, 0 down); PMID 32239615
- DMBT1: ExTRI2; PMID 17548659, 20824812
- VTCN1: ExTRI2; PMID 29872577
- RPL6 (ribosomal protein L6): ExTRI2 (4 up, 0 down); PMID 12031506
- INHBB: ExTRI2; PMID 37858201
- HAS1: ExTRI2 (11 up, 0 down); PMID 36719758, 16723203, 33841016, 16258173, 18400745, 17085450, 15905585
- CFHR1: ExTRI2; PMID 35527665
- USP9X: ExTRI2 (2 up, 0 down); PMID 35391932, 31216195
- PCNA: ExTRI2 (5 up, 1 down); PMID 24133577, 26310932, 30074282, 19724678, 23559092, 26987391, 24522113, 26667450 and 3 more
- LAMC1: ExTRI2; PMID 34218518
- RBPJ: ExTRI2 (2 up, 0 down); PMID 24892805, 12700242
- BCL2: ExTRI2, TRRUST, TFactS, IntAct, GEREDB, NTNU Curated, DoRothEA_A (274 up, 48 down); PMID 14978135, 18158998, 19259124, 20446017, 21503108, 12032828, 15120608, 18031796 and 462 more
- SLTM: ExTRI2 (5 up, 0 down); PMID 33989707, 21464397, 25306394
- CCL5: ExTRI2, TRRUST, TFactS, CytReg, NTNU Curated, DoRothEA_A (252 up, 7 down); PMID 11478739, 9120310, 11259372, 11389171, 11413310, 12122011, 19786024, 17065335 and 186 more
- ENTPD1: ExTRI2; PMID 26549640
- ST3GAL1: ExTRI2; PMID 21165949
- KHDRBS1: ExTRI2; PMID 27458801
- FTMT: ExTRI2, TFactS (3 up, 0 down); PMID 7797515, 25624418, 32455741
- ILKAP: ExTRI2 (2 up, 0 down); PMID 29808718
- FCGR2B (Fc gamma receptor IIb): ExTRI2 (2 up, 0 down); PMID 28960214, 17878340
- SIRT6: ExTRI2; PMID 32926492
- KRT7 (keratin 7): ExTRI2 (3 up, 0 down); PMID 31910722, 37954148, 26566868
- USP14: ExTRI2 (2 up, 0 down); PMID 30550885, 31676235
- AMH: ExTRI2, TRRUST, DoRothEA_A (6 up, 1 down); PMID 15383177, 12917325, 21693691
- ABCC1: ExTRI2 (8 up, 0 down); PMID 29115482, 27878697, 34933679, 19856104, 33775688, 37303491
- SELPLG: ExTRI2 (2 up, 0 down); PMID 20014279, 36210579
- LIPG: ExTRI2 (10 up, 1 down); PMID 27430252, 20688330, 25250890, 25577996, 17644777, 12609972, 16177180
- MIR503: ExTRI2; PMID 28343379
- LAMA5: ExTRI2; PMID 31064120
- IRF8: ExTRI2, TFactS (2 up, 0 down); PMID 18316378
- ATG5: ExTRI2 (2 up, 0 down); PMID 34658787, 32666312, 29852453, 31837323, 33093650, 34410580
- EPAS1: ExTRI2, TRRUST, DoRothEA_A (15 up, 0 down); PMID 20495570, 27373423, 34342085, 31251999, 26647960, 30405206, 29747385, 23713977 and 5 more
- SOD2: ExTRI2, TRRUST, TFactS, GEREDB, NTNU Curated, DoRothEA_A (147 up, 4 down); PMID 11880364, 14515147, 19507253, 15330761, 18779124, 10760955, 20649549, 24068327 and 122 more
- CREB1 (cAMP responsive element binding protein 1): ExTRI2, NTNU Curated (7 up, 3 down); PMID 20137375, 10585438, 29083535, 29104484, 11988318, 26635523, 23407882, 12471138
- EHF: ExTRI2 (2 up, 0 down); PMID 35986089, 18475289
- MYC: ExTRI2, TRRUST, TFactS, GEREDB, NTNU Curated, DoRothEA_A (105 up, 16 down); PMID 17018379, 18566231, 11114727, 12894581, 17673602, 17944672, 18184402, 19469019 and 171 more
- BACE1: ExTRI2, TRRUST, GOA (47 up, 15 down); PMID 17385716, 21329555, 24874077, 29961672, 20211007, 30411846, 34951366, 32920833 and 33 more
- MOB1A: ExTRI2; PMID 10409110
- USP24: ExTRI2 (2 up, 0 down); PMID 24286619, 38056575
- GUSB: ExTRI2 (3 up, 0 down); PMID 29188532
- DKK1: ExTRI2; PMID 32468044, 28579529
- COL5A3: ExTRI2; PMID 34687046
- TNFRSF1A: ExTRI2 (9 up, 3 down); PMID 17627615, 16887827, 35772362, 18398488, 29621649, 29959727, 15647744, 35806134 and 10 more
- HDAC7: ExTRI2, TRRUST; PMID 21243522, 35756932
- TRIM38: ExTRI2; PMID 22323536
- GGT1: ExTRI2; PMID 18996094
- TTF1: ExTRI2 (2 up, 0 down); PMID 29407436, 30186235
- HDAC2: ExTRI2, TFactS (5 up, 0 down); PMID 29254296, 28783139, 37082996, 37026209
- SESN2: ExTRI2; PMID 34765085
- CD274: ExTRI2 (122 up, 6 down); PMID 37124491, 35414780, 33324403, 22670772, 25844720, 35523402, 23585913, 35203471 and 100 more
- BIN1: ExTRI2; PMID 10036185
- SDCBP: ExTRI2; PMID 25505176
- DICER1 (dicer 1, ribonuclease III): ExTRI2, GOA (2 up, 0 down); PMID 26435691, 34658787, 37278925, 33093650, 25823824
- CLDN7: ExTRI2 (4 up, 0 down); PMID 20077120, 32093310
- LGALS1: ExTRI2, IntAct (5 up, 0 down); PMID 21689853, 19032754, 31269957
- AICDA: ExTRI2 (35 up, 1 down); PMID 17242162, 14978013, 30333118, 23181381, 17404578, 25849121, 18691581, 20878190 and 19 more
- FUT6: ExTRI2 (2 up, 0 down); PMID 28973293
- TAB1: ExTRI2; PMID 32858184
- CAST (calpastatin): ExTRI2 (6 up, 0 down); PMID 22288381, 23773963
- EGF: ExTRI2 (2 up, 0 down); PMID 20035721, 37015904, 36343453
- SPATA19: ExTRI2; PMID 15139970
- RSAD2: ExTRI2 (2 up, 0 down); PMID 16982913, 23804715
- MAP3K8: ExTRI2, TFactS (2 up, 0 down); PMID 24488495, 31059023, 35218437
- TRPM6: ExTRI2; PMID 27925186
- ACTN1: ExTRI2; PMID 33039053, 25844669
- DIO2: ExTRI2 (2 up, 0 down); PMID 16728495
- BCL10: ExTRI2 (6 up, 0 down); PMID 22579587, 16280327, 20235165, 19709433, 10187770, 34375914, 18628489, 23661444 and 1 more
- PLA2G1B: ExTRI2 (4 up, 0 down); PMID 20399900, 21520062, 14683686, 27852976, 20069553, 22791165
- OPA1: ExTRI2 (2 up, 0 down); PMID 23453807, 32315597
- DEFB103B: ExTRI2 (8 up, 0 down); PMID 36985716, 23300722, 19523197, 37525428, 26417692, 17617590, 21071608, 21048787 and 1 more
- PIM1: ExTRI2 (7 up, 0 down); PMID 30809095, 36446848, 19895669, 36223640, 28193872, 11777968
- SIRPA: ExTRI2 (2 up, 0 down); PMID 23515050, 30843336
- GCH1: ExTRI2 (5 up, 0 down); PMID 15604419, 18423409, 17438682
- IL33: ExTRI2 (37 up, 0 down); PMID 29540860, 27060290, 29095435, 37333018, 27703303, 37403020, 30682073, 20405148 and 29 more
- KLK3: ExTRI2, TRRUST, TFactS, SIGNOR, DoRothEA_A (13 up, 5 down); PMID 11909978, 15517885, 22103356, 14715080, 16740653, 22403723, 16139439, 19628766
- DEFB4B: ExTRI2, DoRothEA_A (4 up, 0 down); PMID 12682256, 11207625, 15494486, 16301652, 10603376, 15272231
- PRDM1: ExTRI2 (11 up, 5 down); PMID 33109608, 19433448, 19737919, 31276767, 19915049, 23054396, 28878266, 18554885 and 5 more
- ITGB5: ExTRI2; PMID 30445996
- MIR125A (microRNA 125a): ExTRI2 (2 up, 0 down); PMID 30388623, 31593333
- PPARGC1B (PPARG coactivator 1 beta): ExTRI2 (2 up, 1 down); PMID 27705798, 33423158, 22351927, 30423026
- CCDC50 (coiled-coil domain containing 50): ExTRI2; PMID 33536903
- ACLY: ExTRI2 (3 up, 0 down); PMID 33204395, 31150280, 34831186, 34122722
- SAA1: ExTRI2, TRRUST, TFactS, NTNU Curated (10 up, 0 down); PMID 23391827, 16236134, 7706280, 28458624, 28941781, 11278660, 18175929, 31060494 and 3 more
- CD68: ExTRI2; PMID 37418784
- PDCD1: ExTRI2 (7 up, 0 down); PMID 35190830, 34488792, 26162855, 30396745, 36773295
- KLF7: ExTRI2 (3 up, 1 down); PMID 35443706, 37554278
- MYB: ExTRI2, TFactS, DoRothEA_A (12 up, 3 down); PMID 10602492, 7706314, 23237561, 11585920, 35060345, 9362453, 11486019, 17659053
- MIR301B: ExTRI2 (2 up, 0 down); PMID 27670114
- PHLPP1: ExTRI2 (2 up, 0 down); PMID 29940243
- SLC16A1: ExTRI2 (6 up, 0 down); PMID 27880818, 17786924, 24853433, 22184616, 30189359, 21300765
- IGKV1-27: ExTRI2 (33 up, 8 down); PMID 20478269, 21531730, 17962196, 23041311, 14993282, 11677236, 29099284, 16474161 and 36 more
- ZEB1: ExTRI2, NTNU Curated (17 up, 3 down); PMID 16862183, 23584475, 23318438, 26045995, 30561520, 37737908, 30727918, 23185316 and 12 more
- ELOVL2: ExTRI2; PMID 37920878
- RPS6KA1: ExTRI2; PMID 21420233
- COMMD7: ExTRI2 (2 up, 0 down); PMID 27129158
- RRAS (RAS related): ExTRI2; PMID 11279141
- NCF1 (neutrophil cytosolic factor 1): ExTRI2 (6 up, 0 down); PMID 35244380, 18523147, 23527155, 17537988, 26116564, 26866925
- PIM2: ExTRI2 (5 up, 0 down); PMID 35802648, 21475253, 11279141, 32273474, 15342391, 15548703
- ABCB4: ExTRI2 (3 up, 0 down); PMID 24948812, 11960367, 20051532
- CD3G: ExTRI2, TRRUST, GEREDB; PMID 16219537, 15879122
- TFAM: ExTRI2; PMID 20587593
- ITPR3: ExTRI2 (2 up, 2 down); PMID 30141207, 18032778
- POU5F1: ExTRI2 (7 up, 2 down); PMID 32311348, 34739324, 26381429, 23437124, 31871268, 20882529, 23388106, 28339079 and 1 more
- SLURP1: ExTRI2; PMID 28494644
- GZMB: ExTRI2 (3 up, 0 down); PMID 31676069, 16547254, 12700414, 24752302, 35174079
- CD209: ExTRI2; PMID 22675249, 12957386, 27792919
- LAMB3: ExTRI2; PMID 37086961
- PPIF (peptidylprolyl isomerase F): ExTRI2; PMID 37949231
- ZC3H12A: ExTRI2 (3 up, 0 down); PMID 28377026, 19747262, 24270572, 26399696
- COPS5: ExTRI2; PMID 27960080
- FUT3: ExTRI2 (2 up, 0 down); PMID 28973293
- KIT: ExTRI2 (5 up, 3 down); PMID 24008320, 32809970, 30825668, 20385359, 38017299, 26587973, 17405917
- SLC20A1: ExTRI2 (3 up, 0 down); PMID 30755642, 19243600, 38139044
- ALDH1L2: ExTRI2; PMID 35597868
- HRH1: ExTRI2; PMID 15576632
- SLC7A2: ExTRI2; PMID 17340133, 29658079
- NCR1: ExTRI2; PMID 19229052
- ERBB2: ExTRI2 (11 up, 0 down); PMID 23346199, 19138055, 15743888, 28820056, 23065756, 21757288, 9188464, 15087380 and 1 more
- UTS2R: ExTRI2; PMID 27600191
- SPP1 (secreted phosphoprotein 1): ExTRI2, TFactS (21 up, 3 down); PMID 21257959, 33279596, 18721209, 28075446, 36675807, 31632276, 17227585, 33047155 and 15 more
- MUL1: ExTRI2 (2 up, 0 down); PMID 23835952, 36696895
- ATG12: ExTRI2; PMID 34439521
- MIR9-1 (microRNA 9-1): ExTRI2; PMID 21572107, 19289835
- RAP1B: ExTRI2; PMID 31877303
- IGF2BP3: ExTRI2; PMID 28465487
- WNK1: ExTRI2; PMID 35272484
- GFRA1: ExTRI2 (2 up, 0 down); PMID 27754745, 19188437
- GLRX: ExTRI2; PMID 27224303
- HNRNPR: ExTRI2; PMID 12147250
- MIR29A: ExTRI2 (2 up, 1 down); PMID 20564213, 37989415, 20144951
- PRKCD: ExTRI2 (7 up, 2 down); PMID 22009151, 16483929, 17109817, 21307242, 30828084, 19782747, 12809676, 33815939
- MTA1: ExTRI2 (4 up, 1 down); PMID 20010875, 27320813, 20519513, 20022949, 37892177, 31682847
- RACK1: ExTRI2 (4 up, 1 down); PMID 23905995, 14645685, 34621174, 23555900, 33311444, 30849478
- LIPE: ExTRI2, TRRUST (4 up, 0 down); PMID 17272828, 24219284
- IRAK1 (interleukin 1 receptor associated kinase 1): ExTRI2 (11 up, 3 down); PMID 16385231, 20937840, 22972459, 23794009, 22393448, 24357726, 26281537, 22891274 and 11 more
- PDK1: ExTRI2, NTNU Curated (2 up, 1 down); PMID 23867003, 31461649, 33648290, 19779850, 36963369
- GSTA1: ExTRI2; PMID 15090468
- S100A6 (S100 calcium binding protein A6): ExTRI2, TRRUST, TFactS, GEREDB, NTNU Curated, DoRothEA_A (12 up, 2 down); PMID 12859951, 18753141, 37670392, 18714402, 20111699, 22047608
- PTPN3: ExTRI2 (2 up, 0 down); PMID 33137650
- CCL2: ExTRI2, HTRI, TRRUST, TFactS, GOA, IntAct, CytReg, NTNU Curated, DoRothEA_A (552 up, 29 down); PMID 9388261, 18226221, 10530453, 11512674, 12488502, 12647268, 16206198, 16764699 and 521 more
- GPBAR1: ExTRI2; PMID 36755021
- KRT90P (keratin 90, pseudogene): ExTRI2; PMID 28178273
- GATA4: ExTRI2; PMID 36860162
- KHSRP: ExTRI2; PMID 29728998
- TLR4: ExTRI2 (59 up, 6 down); PMID 23041150, 18187173, 22156348, 35216377, 19433076, 27748869, 34582847, 11972630 and 75 more
- ATP2A3 (ATPase sarcoplasmic/endoplasmic reticulum Ca2+ transporting 3): ExTRI2; PMID 29279319
- SLC15A3: ExTRI2; PMID 29991810
- TYR (tyrosinase): ExTRI2 (2 up, 0 down); PMID 33371432, 10102625
- TACR1: ExTRI2, TFactS (12 up, 0 down); PMID 12594338, 12734344, 15390113, 10688037, 20426532, 20007404
- EIF3J: ExTRI2 (2 up, 0 down); PMID 37515335
- FASN: ExTRI2; PMID 36096355, 25674239
- PTN: ExTRI2; PMID 30497491
- IL1B: ExTRI2, HTRI, TRRUST, TFactS, GOA, SIGNOR, CytReg, GEREDB, NTNU Curated, DoRothEA_A (680 up, 53 down); PMID 15972680, 12686724, 14960579, 8413223, 8679226, 9878621, 10080875, 10963848 and 727 more
- FUT4: ExTRI2 (5 up, 0 down); PMID 26094873, 35625673, 29208566, 21365246
- FEN1: ExTRI2; PMID 31467180
- CCR5 (C-C motif chemokine receptor 5): ExTRI2, TRRUST, DoRothEA_A (7 up, 0 down); PMID 12745546, 19469019, 9840284, 29794461, 36301668, 24576401, 18511806, 27743458
- SLC16A3: ExTRI2 (4 up, 2 down); PMID 25406319, 28865453, 31711985, 23860378, 31271899, 29248131
- PTTG1: ExTRI2; PMID 24213573
- F11R: ExTRI2 (4 up, 3 down); PMID 31004933, 36214988, 21703019, 20932985, 25959385
- CCL22: ExTRI2, TRRUST, CytReg, DoRothEA_A (49 up, 10 down); PMID 17018379, 12820969, 19122653, 21085923, 33264064, 16932746, 32278046, 33710805 and 30 more
- TRIM47: ExTRI2; PMID 34433666
- ALOX5AP: ExTRI2, HTRI, TRRUST, DoRothEA_A (6 up, 0 down); PMID 15625306, 20194722, 18945963
- GLUD1: ExTRI2; PMID 33542926
- ROR1: ExTRI2 (3 up, 0 down); PMID 29292499, 28790171, 31992855
- MIR31: ExTRI2 (6 up, 1 down); PMID 37178508, 33655578, 29605672, 26138368, 29051494
- GSTO1: ExTRI2; PMID 20435892
- SMAD2: ExTRI2; PMID 31391207
- KLRC1: ExTRI2 (2 up, 0 down); PMID 28452850
- CEBPD: ExTRI2 (4 up, 0 down); PMID 17965828, 19800021, 12736252
- PTPRG: ExTRI2; PMID 29180649
- WNT2 (Wnt family member 2): ExTRI2; PMID 37528793
- NAT10: ExTRI2; PMID 36939377
- EREG: ExTRI2 (3 up, 1 down); PMID 36202915, 27808402, 25450861, 12221085, 37227084
- ADAM9: ExTRI2; PMID 32210761
- DSC2: ExTRI2; PMID 23652796
- IL4R: ExTRI2; PMID 16337681
- CHP1: ExTRI2; PMID 9781666, 25527634, 11244505
- INSR: ExTRI2 (2 up, 0 down); PMID 26567220, 29518496, 23141431
- IL2RB: ExTRI2 (5 up, 0 down); PMID 7742037, 9642107, 8372429, 15470063, 30068596, 35625673
- TP53AIP1: ExTRI2; PMID 20160496
- CALCA: ExTRI2 (6 up, 0 down); PMID 21352816, 32276265, 15319367, 17481780, 20141542, 38177990
- CALR: ExTRI2; PMID 29679556
- IGFBP2: ExTRI2 (5 up, 0 down); PMID 9990287, 22869145
- SEMA5B: ExTRI2; PMID 35727636
- TNFRSF10C: ExTRI2 (4 up, 0 down); PMID 11350953, 35226068, 12885939, 25808868
- TJP1: ExTRI2 (12 up, 7 down); PMID 33324396, 14766535, 29635128, 34572450, 34085161, 34224803, 37614234, 26933138 and 13 more
- SPSB1: ExTRI2; PMID 37209006
- HMGCS2: ExTRI2; PMID 28528772
- KAT2B: ExTRI2; PMID 31427736
- TNFAIP3: ExTRI2, TRRUST, DoRothEA_A (70 up, 34 down); PMID 11880364, 19343319, 10807933, 28574503, 28842689, 29796309, 15334063, 12813034 and 114 more
- CXCR4: ExTRI2, TRRUST, DoRothEA_A (90 up, 7 down); PMID 12690099, 20068066, 20157762, 16267013, 32881844, 29453972, 24511119, 25527973 and 69 more
- GPIHBP1: ExTRI2; PMID 31002917
- TRAP1: ExTRI2; PMID 9799101
- BGN: ExTRI2, TRRUST (9 up, 0 down); PMID 15536164, 26550454, 35008869, 9224513, 35743123
- C9orf72: ExTRI2; PMID 29055436
- IHH: ExTRI2; PMID 37256934
- IGKV1D-27: ExTRI2; PMID 32501543
- CAT: ExTRI2 (14 up, 1 down); PMID 11340302, 8625304, 21284490, 18992726, 10094826, 11728812, 37759979, 14669993 and 8 more
- TNFSF13B: ExTRI2, TRRUST, CytReg (28 up, 2 down); PMID 16497967, 17869641, 17900530, 23525857, 22015147, 21391737, 21596132, 33123136 and 16 more
- SLC9A3: ExTRI2; PMID 23034941
- SAT1 (spermidine/spermine N1-acetyltransferase 1): ExTRI2 (5 up, 1 down); PMID 16637064, 16757480, 26796279, 16262603
- IER3IP1: ExTRI2; PMID 19885854
- CBR1: ExTRI2; PMID 28681587
- POU1F1 (POU class 1 homeobox 1): ExTRI2 (2 up, 0 down); PMID 35443182, 38169564
- KRT8: ExTRI2; PMID 26280121
- CDK2 (cyclin dependent kinase 2): ExTRI2 (7 up, 1 down); PMID 21769424, 30289175, 28127258, 18160626, 36283853, 18336468
- MIR122: ExTRI2 (3 up, 0 down); PMID 33656264, 23126531, 27477940
- FTH1: ExTRI2 (13 up, 1 down); PMID 18931039, 16611629, 25766329, 19258503, 24066693, 15537542, 19829748, 15611622 and 3 more
